Curated chemical-gene interactions, Comparative Toxicogenomics Database
Organism: Homo sapiens

The compound binds to protein:
- OPRL1 (PMID 21866885)

Interactions in context:
- Endocannabinoids inhibits the reaction [the compound binds to and results in increased activity of OPRL1 protein] (PMID 30102254)
- the compound binds to and results in increased activity of OPRL1 protein (PMID 30102254)

Compound: Nociceptin (MeSH D000097629)
